MNXR206442: reaction in the MetaNetX namespace

Reaction: L-proline + L-lysine + L-tryptophan = Prolyl-Tryptophanyl-Lysine + 2 H2O
Mass and charge balanced.

The same reaction in each source database:
- VMH PROTRPLYSr: 2 Water + Prolyl-Tryptophanyl-Lysine => L-lysine + L-tryptophan + L-proline
